2-Amino-5-oxohexanoate
KEGG compound C05825

Properties
Formula: C6H11NO3
Exact mass: 145.0739
Mol weight: 145.16

Reactions
(2R,5S)-2,5-Diaminohexanoate + H2O + NAD+ <=> 2-Amino-5-oxohexanoate + Ammonia + NADH + H+ (R04687, EC 1.4.1.12)
(2R,5S)-2,5-Diaminohexanoate + H2O + NADP+ <=> 2-Amino-5-oxohexanoate + Ammonia + NADPH + H+ (R04688, EC 1.4.1.12)

Pathways
Lysine degradation (map00310)
D-Amino acid metabolism (map00470)
Metabolic pathways (map01100)

Cross-references
PubChem: 8120
NIKKAJI: J137.029D
